RAB43: pathway-derived functional interactions
Reactome functional interaction network. Organism: Homo sapiens.

RAB43 acts on [activation] ARFRP1, ARL1, COG1, COG2, COG3, COG4, COG5, COG6, COG7, COG8, GCC1, GCC2, GOLGA1, GOLGA4, RAB6A, RGP1, RIC1, STX16, STX6, SYS1, TMF1, VAMP4, VPS51, VPS52, VPS53, VPS54, VTI1A.
RAB43 is functionally linked, without direction, to [same complex, shared input] USP6NL.